# Probable ATP-dependent kinase TDA10 (TDA10, YGR205W, UniProt P42938); also called Topoisomerase I damage affected protein 10

Organism: Saccharomyces cerevisiae S288C
EC: 2.7.-.-
General function: kinase activity
Specific function: ATP-dependent kinase whose specificity is not yet known.

## Reactions
3-Phosphoglyceric acid + ADP <=> Adenosine triphosphate + Glyceric acid

## Pathways
Glycerol metabolism (PW002407)

## Metabolites
Adenosine triphosphate; 3-Phosphoglyceric acid; ADP; Glyceric acid

## Gene Ontology
Function: ATP binding; cytosol; nucleus; kinase activity